# References for The C20.5L Viroporin (C20.5L-VP) Family (TC 1.A.142)

Basu, K., M. Krugliak, and I.T. Arkin. (2023). Viroporins of Mpox Virus. Int J Mol Sci 24:.